A drug

[Properties]
* Component: Mifepristone, Misoprostol

[Efficacy]
* Abortifacient

[Metabolism]
* Enzyme: CYP3A

[Interactions]
* CYP inhibition: CYP3A

[Class]
* Metabolizing enzyme substrate
* DG01633  CYP3A/CYP3A4 substrate
* Metabolizing enzyme inhibitor
* DG02852  CYP3A/CYP3A4 inhibitor

This drug is Mifepristone and misoprostol.
KEGG drug D12586
Also called: Mefeego (TN)

[Classification]
* Anatomical Therapeutic Chemical (ATC) classification > G GENITO URINARY SYSTEM AND SEX HORMONES > G03 SEX HORMONES AND MODULATORS OF THE GENITAL SYSTEM > G03X OTHER SEX HORMONES AND MODULATORS OF THE GENITAL SYSTEM > G03XB Progesterone receptor modulators > G03XB51 Mifepristone, combinations
* Therapeutic category of drugs in Japan > 2  Agents affecting individual organs > 24  Hormones > 249  Miscellaneous > 2499  Others
* Drug groups > Metabolizing enzyme substrate > DG01633  CYP3A/CYP3A4 substrate
* Drug groups > Metabolizing enzyme inhibitor > DG02852  CYP3A/CYP3A4 inhibitor
* New drug approvals in Japan [br08318.html] > Drugs with new active ingredients
* Drug metabolizing enzymes and transporters [br08309.html] > Drug metabolizing enzymes

[Comment]
* Mifepristone is a substrate and an inhibitor of CYP3A.
* Therapeutic category: 2499
* ATC code: G03XB51
* Product: D12586<JP>

[Cross-references]
* PubChem: 497620999
